MNXR175498: glycerophosphodiester phosphodiesterase

Reaction: Alcohols + sn-glycerol 3-phosphate = Glycerophosphodiesters + H2O
Not balanced or not checked.
Compounds:
- Alcohols (MNXM491162; seedM:cpd22318), HO*, charge 0, SMILES [*]O[H]
- sn-glycerol 3-phosphate (MNXM66; chebi:57597), C3H7O6P, charge -2, SMILES O=P([O-])([O-])OC[C@H](O)CO
- Glycerophosphodiesters (MNXM526002; seedM:cpd27183), C3H7O6P*, charge -1, SMILES [*]OP(=O)([O-])OC[C@H](O)CO
- H2O (WATER; mnx:WATER), H2O, charge 0, SMILES [H]O[H]
EC numbers: 3.1.4.46 (glycerophosphodiester phosphodiesterase)

The same reaction in each source database:
- ModelSEED rxn19868 (glycerophosphodiester phosphodiesterase; GLYCPDIESTER-RXN.c; IgD-binding protein D; gene hpd protein; glycerophosphodiester glycerophosphohydrolase; glycerophosphoryl diester phosphodiesterase): H2O + Glycerophosphodiesters = H+ + Glycerol-3-phosphate + Alcohols
- ModelSEED rxn38129 (GLYCPDIESTER-RXN.e; IgD-binding protein D; gene hpd protein; glycerophosphodiester glycerophosphohydrolase; glycerophosphodiester phosphodiesterase; glycerophosphoryl diester phosphodiesterase): H2O + Glycerophosphodiesters = H+ + Glycerol-3-phosphate + Alcohols
